# GntR regulon

Organism: Pseudomonas aeruginosa PAO1
Source: RegPrecise 3
Regulator type: Transcription factor
Regulation mode: repressor
Size: 3 genes in 3 operons
Method: comparative genomics reconstruction; positions are relative to the first gene's start codon

Regulated operons:
- gntT. Site: CAAAGATAGCGCTACCCCGA at -78 (score 5.5). Genes: gntT (PA2322): High-affinity H+/gluconate symporter.
- gntK. Sites: CTAAGGTAGCGCTGTCTCGC at -162 (score 5.9); CAAAGATAGCGCTGTCTCAC at -34 (score 6). Genes: gntK (PA2321): Thermoresistant gluconokinase (EC 2.7.1.12).
- gntR. Sites: GTGAGACAGCGCTATCTTTG at -180 (score 6); GCGAGACAGCGCTACCTTAG at -52 (score 5.9). Genes: gntR (PA2320): Gluconate utilization transcriptional regulator GntR, LacI family.

Biological process: Gluconate utilization
Effector: Gluconate
Regulator family: LacI
Regulator locus tag: PA2320
Regulog: GntR - Pseudomonadaceae
